Measured equilibrium constants and enthalpies of enzyme-catalysed reactions
L-iditol(aq) + NAD(aq) = L-sorbose(aq) + NADH(aq)
  Tewari Y.B.; Goldberg R.N.; J. Chem. Thermodyn.; 28 1127 (1996). Method: calorimetry. Buffer: phosphate.
  - ΔH -10.5 kJ/mol, T 298.15 K, pH 7.39
L-iditol(aq) + NAD(aq) = L-sorbose(aq) + NADH(aq)
  Tewari Y.B.; Goldberg R.N.; J. Chem. Thermodyn.; 28 1127 (1996). Method: HPLC and spectrophotometry. Buffer: phosphate.
  - K' 0.186, T 298.15 K, pH 7.58, rating A
D-sorbitol(aq) + NAD(aq) = D-fructose(aq) + NADH(aq)
  Tewari Y.B.; Goldberg R.N.; J. Chem. Thermodyn.; 28 1127 (1996). Method: calorimetry.
  - ΔH -17.1 kJ/mol, T 298.15 K, pH 7.55
D-sorbitol(aq) + NAD(aq) = D-fructose(aq) + NADH(aq)
  Schneider K.H.; Giffhorn F.; Enzyme Microb. Technol.; 13 332 (1991). Method: spectrophotometry. Buffer: potassium phosphate (0.1 mol dm-3).
  - K' 0.032, T 298.15 K, pH 7, rating C
D-sorbitol(aq) + NAD(aq) = D-fructose(aq) + NADH(aq)
  Schneider K.-H.; Giffhorn F.; Eur. J. Biochem.; 184 15 (1989). Method: spectrophotometry. Buffer: potassium phosphate (0.10 mol dm-3).
  - K' 0.0058, T 298.15 K, pH 7, rating C
D-sorbitol(aq) + NAD(aq) = D-fructose(aq) + NADH(aq)
  Williams-Ashman H.G.; Banks J.; Arch. Biochem. Biophys.; 50 513 (1954). Method: spectrophotometry.
  - K' 0.0205, T 298.15 K, pH 7, rating C
D-sorbitol(aq) + NAD(aq) = D-fructose(aq) + NADH(aq)
  Tewari Y.B.; Goldberg R.N.; J. Chem. Thermodyn.; 28 1127 (1996). Method: HPLC and spectrophotometry. Buffer: phosphate.
  - K' 0.094, T 298.15 K, pH 7.63, rating A
D-sorbitol(aq) + NAD(aq) = D-fructose(aq) + NADH(aq)
  Blakley R.L.; Biochem. J.; 49 257 (1951). Method: spectrophotometry and chemical analysis. Buffer: potassium phosphate (0.03 mol dm-3).
  - K' 0.24, T 293.15 K, pH 8.6, rating B
D-sorbitol(aq) + NAD(aq) = D-fructose(aq) + NADH(aq)
  Chakravorty M.; Veiga L.A.; Bacila M.; Horecker B.L.; J. Biol. Chem.; 237 1014 (1962). Method: spectrophotometry. Buffer: glycine + KOH.
  - K' 0.454, T 296.15 K, pH 8.6, rating B
xylitol(aq) + NAD(aq) = D-xylulose(aq) + NADH(aq)
  Tewari Y.B.; Goldberg R.N.; J. Chem. Thermodyn.; 28 1127 (1996). Method: calorimetry. Buffer: phosphate.
  - ΔH -35.2 kJ/mol, T 298.15 K, pH 7.43
xylitol(aq) + NAD(aq) = D-xylulose(aq) + NADH(aq)
  Tewari Y.B.; Goldberg R.N.; J. Chem. Thermodyn.; 28 1127 (1996). Method: HPLC and spectrophotometry. Buffer: phosphate.
  - K' 0.00122, T 298.15 K, pH 7.51, rating A
xylitol(aq) + NAD(aq) = D-xylulose(aq) + NADH(aq)
  Chakravorty M.; Veiga L.A.; Bacila M.; Horecker B.L.; J. Biol. Chem.; 237 1014 (1962). Method: spectrophotometry. Buffer: glycine + KOH.
  - K' 0.021, T 296.15 K, pH 8.6, rating B
D-mannitol(aq) + NAD(aq) = D-fructose(aq) + NADH(aq)
  Schneider K.-H.; Giffhorn F.; Eur. J. Biochem.; 184 15 (1989). Method: spectrophotometry. Buffer: potassium phosphate (0.10 mol dm-3).
  - K' 0.045, T 298.15 K, pH 7, rating C
D-mannitol(aq) + NAD(aq) = D-fructose(aq) + NADH(aq)
  Chakravorty M.; Veiga L.A.; Bacila M.; Horecker B.L.; J. Biol. Chem.; 237 1014 (1962). Method: spectrophotometry. Buffer: glycine + KOH.
  - K' 1.43, T 296.15 K, pH 8.6, rating B
galactitol(aq) + NAD(aq) = D-tagatose(aq) + NADH(aq)
  Schneider K.H.; Giffhorn F.; Enzyme Microb. Technol.; 13 332 (1991). Method: spectrophotometry. Buffer: potassium phosphate (0.1 mol dm-3).
  - K' 0.013, T 298.15 K, pH 7, rating C
ribitol(aq) + NAD(aq) = D-ribulose(aq) + NADH(aq)
  Chakravorty M.; Veiga L.A.; Bacila M.; Horecker B.L.; J. Biol. Chem.; 237 1014 (1962). Method: spectrophotometry. Buffer: glycine + KOH.
  - K' 0.0179, T 296.15 K, pH 8.6, rating B
D-arabitol(aq) + NAD(aq) = D-ribulose(aq) + NADH(aq)
  Schneider K.-H.; Giffhorn F.; Eur. J. Biochem.; 184 15 (1989). Method: spectrophotometry. Buffer: potassium phosphate (0.10 mol dm-3).
  - K' 0.0008, T 298.15 K, pH 7, rating C

Thermodynamics of the reactions of L-iditol 2-dehydrogenase (EC 1.1.1.14), NIST TECRDB.